alpha-isomaltosyl-(1->4)-D-maltotriose (cpd39664) in ModelSEED biochemistry

formula C30H52O26, charge 0; SMILES OC[C@H]1O[C@H](OC[C@H]2O[C@H](O[C@H]3[C@H](O)[C@@H](O)[C@@H](O[C@H]4[C@H](O)[C@@H](O)[C@@H](O[C@H]5[C@H](O)[C@@H](O)C(O)O[C@@H]5CO)O[C@@H]4CO)O[C@@H]3CO)[C@H](O)[C@@H](O)[C@@H]2O)[C@H](O)[C@@H](O)[C@@H]1O; InChIKey RXZIXVGOTLJIBP-NFIPZDLJSA-N

Synonyms: alpha-D-glucosyl-(1->6)-alpha-D-glucopyranosyl-(1->4)-alpha-D-glucopyranosyl-(1->4)-alpha-D-glucopyranosyl-(1->4)-D-glucose; alpha-D-glucosyl-(1->6)-alpha-D-glucosyl-(1->4)-alpha-D-glucosyl-(1->4)-alpha-D-glucosyl-(1->4)-D-glucose; alpha-D-glucosyl-(1->6)-maltotetraose; alpha-isomaltosyl-(1->4)-maltotriose

MetaCyc CPD-24863; ChEBI 186601

Formed in:
- 2 Maltotetraose <=> Amylotriose + alpha-isomaltosyl-(1->4)-D-maltotriose (rxn56873)
Consumed in:
- 2 alpha-isomaltosyl-(1->4)-D-maltotriose <=> Amylotriose + alpha-isomaltosyl-(1->3)-alpha-isomaltosyl-(1->4)-D-maltotriose (rxn56874)